MNXR195996: isoliquiritigenin 2'-O-methyltransferase

Reaction: S-adenosyl-L-homocysteine + H(+) + 2'-O-methylisoliquiritigenin = isoliquiritigenin + (S)-S-adenosyl-L-methionine
Mass and charge balanced.
Compounds:
- S-adenosyl-L-homocysteine (MNXM1102167; chebi:57856), C14H20N6O5S, charge 0, SMILES NC1=NC=NC2=C1N=CN2[C@@H]1O[C@H](CSCC[C@H]([NH3+])C(=O)[O-])[C@@H](O)[C@H]1O
- H(+) (MNXM1; mnx:PROTON), H, charge 1, SMILES [H+]
- 2'-O-methylisoliquiritigenin (MNXM4263; chebi:519567), C16H14O4, charge 0, SMILES COC1=C(C(=O)/C=C/C2=CC=C(O)C=C2)C=CC(O)=C1
- isoliquiritigenin (MNXM1106769; chebi:310312), C15H12O4, charge 0, SMILES O=C(/C=C/C1=CC=C(O)C=C1)C1=C(O)C=C(O)C=C1
- (S)-S-adenosyl-L-methionine (MNXM1363766; chebi:142094), C15H23N6O5S, charge 1, SMILES C[S@@+](CC[C@H]([NH3+])C(=O)[O-])C[C@H]1O[C@@H](N2C=NC3=C2N=CN=C3N)[C@H](O)[C@@H]1O
EC numbers: 2.1.1.154 (isoliquiritigenin 2'-O-methyltransferase)

The same reaction in each source database:
- SABIO-RK 8603: S-Adenosyl-L-methionine + Isoliquiritigenin = S-Adenosyl-L-homocysteine + 2'-O-Methylisoliquiritigenin
